Reaction: 2 Pentenoyl CoA + H2O = 3-Hydroxypentoyl-CoA
Not balanced or not checked.
Compounds:
- 2 Pentenoyl CoA (MNXM1091728; biggM:2ptcoa)
- H2O (WATER; mnx:WATER), H2O, charge 0, SMILES [H]O[H]
- 3-Hydroxypentoyl-CoA (MNXM147789; biggM:3hptcoa)

The same reaction in each source database:
- BiGG: 3-Hydroxypentoyl-CoA = H2O H2O + 2 Pentenoyl CoA

Names: 4 (Phosphooxy pentanoyl CoA mutase

Source identifiers: BiGG 4POPCOAM3
MetaNetX MNXR154044
